MNXR153712: glucose 6-phosphate dehydrogenase (F420-Dependent)

Reaction: 6-phospho-D-glucono-1,5-lactone (MNXM1104491) + Coenzyme ferredoxin 420-2 (reduced) (MNXM89983) = D-glucose 6-phosphate (MNXM1364111) + oxidized coenzyme F420-2 (MNXM1364226)
Not balanced or not checked.

The same reaction in each source database:
- ModelSEED rxn10524 (glucose 6-phosphate dehydrogenase (F420-Dependent); G6PDH3): D-glucose-6-phosphate + coenzyme ferredoxin 420-2 (oxidized) = 6-phospho-D-glucono-1-5-lactone + coenzyme ferredoxin 420-2 (reduced)
